Relations of Homo sapiens AKAP3 in Comparative Toxicogenomics Database, through Pathway Commons

AKAP3 is affected by Arsenic Trioxide [PMID 20458559]; T-2 toxin [PMID 34581912]; benzo[a]pyrene [PMID 27901495]; iron dichloride [PMID 35984750]; rotenone [PMID 29955902].